Isoleucyl-tRNA synthetase, mitochondrial (ISM1, YPL040C, UniProt P48526); also called Isoleucine--tRNA ligase, IleRS

Organism: Saccharomyces cerevisiae S288C
EC: 6.1.1.5
Location: Mitochondrion matrix
General function: Involved in nucleotide binding
Specific function: ATP + L-isoleucine + tRNA(Ile) = AMP + diphosphate + L-isoleucyl-tRNA(Ile)

Reactions
Adenosine triphosphate + tRNA(Ile) + L-Isoleucine => Adenosine monophosphate + Pyrophosphate + Ile-tRNA(Ile)

Pathways
Valine, leucine and isoleucine biosynthesis (ec00290)

Metabolites
L-Isoleucine; Adenosine monophosphate; Adenosine triphosphate; Pyrophosphate

Gene Ontology
Component: cell part; intracellular part; cytoplasm
Function: ligase activity; binding; nucleoside binding; purine nucleoside binding; adenyl nucleotide binding; isoleucine-tRNA ligase activity; adenyl ribonucleotide binding; ATP binding; ligase activity, forming carbon-oxygen bonds; ligase activity, forming aminoacyl-tRNA and related compounds; catalytic activity; aminoacyl-tRNA ligase activity; nucleotide binding
Process: macromolecule metabolic process; cellular macromolecule metabolic process; RNA metabolic process; ncRNA metabolic process; biosynthetic process; tRNA metabolic process; tRNA aminoacylation; tRNA aminoacylation for protein translation; macromolecule biosynthetic process; cellular macromolecule biosynthetic process; translation; isoleucyl-tRNA aminoacylation; metabolic process

References
PMID 9169875, PMID 14562106